Organism: Zea_mays
Source: GreenCells
Tissue: shoot apex

Published markers (1):
- Zm00001d022613:  -; pcmdb

Cell type: shoot apex, shoot apex
